Bacteriochlorophyllide a <=> Bacteriochlorophyllide b
KEGG reaction R09056

Equation
Bacteriochlorophyllide a <=> Bacteriochlorophyllide b

Compounds
- Bacteriochlorophyllide a (C18155, C35H36MgN4O6)
- Bacteriochlorophyllide b (C18156, C35H34MgN4O6)

Substrate-product pairs
- Bacteriochlorophyllide a / Bacteriochlorophyllide b (RC02642)

Pathways
- Porphyrin metabolism (map00860)

Comment
- unclear reaction
